SynGO synapse annotation of wls
GO-CAM causal activity model. Organism: Drosophila melanogaster.
Rationale: Wls is a multi-pass transmembrane glycoprotein essential for Wnt cell signaling. The paper shows that Wls/Evi is required for the transport and/or secretion of Wg (the Wnt-1 homolog Wingless) in presynaptic terminals of the neuromuscular junction, and that Wls/Evi can cross from the pre- to the postsynaptic compartments of the synapse . Figure1A, C, E makes use of a Wls/Evi knockout to show that the localization of the signaling molecule Wg (the Wnt-1 homolog Wingless). HRP signal is used to mark the presynaptic compartment, so that the localization of Wg in both the pre- and postsynaptic compartments can be made, and quantification is presented in figure 1E. The Wls knockout leads to a reduction in the Wg signal in both pre- and postsynaptic compartments. Figure 1B shows a rescue experiment where Wls/Evi is expressed on the knockout background, but only at the presynaptic neurons. This leads to a rescue of the Wg signal in both presynaptic neuron and postsynaptic muscle (quantification in 1E). The postsynaptic expression of Wls/Evi in the muscle (1D) does not lead to rescue. Figure 5 shows using electron microscopy that Wls/Ewi can move between the pre- and post-synaptic compartments. GFP-tagged Wls/Evi was expressed in motorneurons. Anti-GFP labelling shows that the GFP signal can be found also at the postsynaptic muscle (5D). Expression of GFP-tagged Wls/Evi in the presynaptic neurons on the KO background had a similar effect: GFP-Wls/Evi could be found not only in the neurons but also at the postsynaptic muscle and at the synaptic cleft (5I, J, K). Taken together, the paper shows that Wls/Evi is important for the localization or secretion of the signaling molecule Wg, and that Wls/Evi is able to move across the synaptic cleft. 3/2/2017 Pim - The method of Evi/Wntless mediating signals from pre- to post-synapse is different from what I initially thought based on this description. Please see Fig.7 for a model. In short, Evi is a protein in the pre and post secrotory pathway that mediates carrying the intra vesicular Wnt signal across the synapse in exosome-like vesicles.. Experimental description: 'Fly Strains: Flies were reared in standard Drosophila media at 25°C unless otherwise stated. (See Suppl. Materials for fly strains.) RNAi crosses and controls were performed at 29°C. The wgts flies were tested at the restrictive temperature (25°C).'
Gene products: wls

Annotated activities:
1. activity of wls [PMID 19837038]
   part of: trans-synaptic signaling via exosome (occurs in neuromuscular junction) [PMID 19837038]